# mmpR5 regulon

Organism: Mycobacterium tuberculosis H37Rv
Source: Abasy Atlas

Activated targets (11):
- Rv1895, zinc-binding alcohol dehydrogenase: weak evidence
- Rv0161, oxidoreductase: weak evidence
- ndhA, NADH dehydrogenase NdhA: weak evidence
- Rv1945, hypothetical protein: weak evidence
- Rv0044c, oxidoreductase: weak evidence
- Rv0849, MFS-type transporter: weak evidence
- Rv0963c, hypothetical protein: weak evidence
- mmpR5, hypothetical protein: weak evidence
- hmp, 3-ketosteroid-9-alpha-hydroxylase reductase subunit: weak evidence
- Rv1760, diacylglycerol acyltransferase: weak evidence
- Rv1128c, hypothetical protein: weak evidence

Repressed targets (12):
- purT, phosphoribosylglycinamide formyltransferase PurT: weak evidence
- Rv0485, transcriptional regulator: weak evidence
- hsaA, flavin-dependent monooxygenase oxygenase subunit HsaA: weak evidence
- PPE9: weak evidence
- trcR, two component transcriptional regulator TrcR: weak evidence
- Rv3706c, proline-rich protein: weak evidence
- lppW, alanine-rich lipoprotein LppW: weak evidence
- Rv1230c, membrane protein: weak evidence
- pabB, para-aminobenzoate synthase component I: weak evidence
- Rv0183, lysophospholipase: weak evidence
- mmpS5, membrane protein MmpS5: weak evidence
- mmpS2, membrane protein MmpS2: weak evidence

Targets with no stated sign (325):
- Rv2525c, hypothetical protein: weak evidence
- ald, L-alanine dehydrogenase: weak evidence
- Rv0042c, transcriptional regulator: weak evidence
- Rv0653c, transcriptional regulator: weak evidence
- Rv3346c, transmembrane protein: weak evidence
- Rv1268c, hypothetical protein: weak evidence
- Rv1362c, membrane protein: weak evidence
- Rv0268c, hypothetical protein: weak evidence
- dnaJ2, chaperone protein DnaJ: weak evidence
- ppe32, PPE family protein PPE32: weak evidence
- ppe38, PPE family protein PPE38: weak evidence
- Rv0128, transmembrane protein: weak evidence
- Rv1148c, hypothetical protein: weak evidence
- Rv2956, hypothetical protein: weak evidence
- Rv2957, PGL/p-HBAD biosynthesis glycosyltransferase: weak evidence
- Rv1883c, hypothetical protein: weak evidence
- Rv3196, hypothetical protein: weak evidence
- hbhA, heparin binding hemagglutinin HbhA: weak evidence
- Rv2354: weak evidence
- Rv2269c, hypothetical protein: weak evidence
- Rv0338c, iron-sulfur-binding reductase: weak evidence
- Rv3760, membrane protein: weak evidence
- Rv1986, amino-acid transporter: weak evidence
- Rv1987, chitinase: weak evidence
- Rv3714c, hypothetical protein: weak evidence
- fdxD, ferredoxin FdxD: weak evidence
- pks3, polyketide beta-ketoacyl synthase: weak evidence
- trmB, tRNA (guanine-N(7)-)-methyltransferase: weak evidence
- Rv2729c, integral membrane protein: weak evidence
- Rv2787, alanine-rich protein: weak evidence
- Rv2645, hypothetical protein: weak evidence
- Rv0825c, hypothetical protein: weak evidence
- fadD32, long-chain-fatty-acid--AMP ligase FadD32: weak evidence
- Rv0517, acyltransferase: weak evidence
- Rv3046c, hypothetical protein: weak evidence
- Rv2006, trehalose-6-phosphate phosphatase OtsB: weak evidence
- mce2C, Mce family protein Mce2C: weak evidence
- rpsG, 30S ribosomal protein S7: weak evidence
- rpsC, 30S ribosomal protein S3: weak evidence
- Rv3143, response regulator: weak evidence
- vapC34, ribonuclease VapC34: weak evidence
- Rv1588c, hypothetical protein: weak evidence
- Rv3675, membrane protein: weak evidence
- vapC38, ribonuclease VapC38: weak evidence
- Rv0345, hypothetical protein: weak evidence
- Rv0347, membrane protein: weak evidence
- vapB39, antitoxin VapB39: weak evidence
- Rv0349, hypothetical protein: weak evidence
- Rv0348, transcriptional regulator: weak evidence
- Rv0950c, hypothetical protein: weak evidence
- vapB31, antitoxin VapB31: weak evidence
- Rv2802c, arginine/alanine-rich protein: weak evidence
- mscL, large-conductance ion mechanosensitive channel: weak evidence
- Rv1374c, hypothetical protein: weak evidence
- Rv2307B, glycine-rich protein: weak evidence
- phoP, two component system response transcriptional positive regulator PhoP: weak evidence
- rpsR2, 30S ribosomal protein S18: weak evidence
- Rv0245, oxidoreductase: weak evidence
- lpqJ, lipoprotein LpqJ: weak evidence
- Rv0726c, S-adenosylmethionine-dependent methyltransferase: weak evidence
- Rv2517c, hypothetical protein: weak evidence
- Rv3254, hypothetical protein: weak evidence
- era, GTPase Era: weak evidence
- Rv3096, hypothetical protein: weak evidence
- Rv2798c, hypothetical protein: weak evidence
- papA5, phthiocerol/phthiodiolone dimycocerosyl transferase: weak evidence
- ppe66, PPE family protein PPE66: weak evidence
- purE, N5-carboxyaminoimidazole ribonucleotide mutase: weak evidence
- sseB, thiosulfate sulfurtransferase SseB: weak evidence
- purK, N5-carboxyaminoimidazole ribonucleotide synthase: weak evidence
- tam, trans-aconitate methyltransferase: weak evidence
- purN, phosphoribosylglycinamide formyltransferase PurN: weak evidence
- Rv2331A, hypothetical protein: weak evidence
- Rv2779c, Lrp/AsnC family transcriptional regulator: weak evidence
- ppe63, PPE family protein PPE63: weak evidence
- Rv2387, hypothetical protein: weak evidence
- parD2, antitoxin ParD2: weak evidence
- secE, preprotein translocase SecE: weak evidence
- cpdA, 3',5'-cyclic adenosine monophosphate phosphodiesterase CpdA: weak evidence
- whiB4, transcriptional regulator WhiB4: weak evidence
- whiB1, transcriptional regulator WhiB1: weak evidence
- Rv1985c, HTH-type transcriptional regulator: weak evidence
- Rv0094c, hypothetical protein: weak evidence
- ahcY, adenosylhomocysteinase: weak evidence
- cmaA2, cyclopropane mycolic acid synthase: weak evidence
- clpP2, ATP-dependent CLP protease proteolytic subunit 2: weak evidence
- Rv1669, hypothetical protein: weak evidence
- Rv1084, hypothetical protein: weak evidence
- Rv0839, hypothetical protein: weak evidence
- PE23, PE family protein PE23: weak evidence
- atsB, arylsulfatase AtsB: weak evidence
- gmhA, phosphoheptose isomerase: weak evidence
- Rv2666: weak evidence
- lsr2, iron-regulated H-NS-like protein: weak evidence
- panD, aspartate 1-decarboxylase: weak evidence
- Rv1339, hypothetical protein: weak evidence
- Rv1332, transcriptional regulator: weak evidence
- mbtA, bifunctional salicyl-AMP ligase/salicyl-S-ArCP synthetase: weak evidence
- cut1, cutinase: weak evidence
- mbtB, phenyloxazoline synthase: weak evidence
- pknB, serine/threonine-protein kinase PknB: weak evidence
- Rv1534, transcriptional regulator: weak evidence
- Rv0448c, hypothetical protein: weak evidence
- Rv2705c, hypothetical protein: weak evidence
- ppe24, PPE family protein PPE24: weak evidence
- Rv1739c, sulfate ABC transporter permease: weak evidence
- Rv0412c, membrane protein: weak evidence
- rplS, 50S ribosomal protein L19: weak evidence
- Rv0057, hypothetical protein: weak evidence
- rplN, 50S ribosomal protein L14: weak evidence
- rplO, 50S ribosomal protein L15: weak evidence
- Rv3335c, integral membrane protein: weak evidence
- Rv0813c, hypothetical protein: weak evidence
- PE_PGRS7, PE-PGRS family protein PE_PGRS7: weak evidence
- Rv3527, hypothetical protein: weak evidence
- nrdE, ribonucleoside-diphosphate reductase subunit alpha: weak evidence
- Rv3798, insertion sequence element IS1557 transposase: weak evidence
- Rv1474c, transcriptional regulator: weak evidence
- Rv2706c, hypothetical protein: weak evidence
- Rv0043c, HTH-type transcriptional regulator: weak evidence
- mmr, multidrug resistance protein Mmr: weak evidence
- nth, endonuclease III: weak evidence
- etfA, electron transfer flavoprotein subunit alpha: weak evidence
- Rv1006, hypothetical protein: weak evidence
- mycP1, membrane-anchored mycosin: weak evidence
- Rv2081c, transmembrane protein: weak evidence
- Rv2082, hypothetical protein: weak evidence
- Rv2827c, hypothetical protein: weak evidence
- Rv2676c, hypothetical protein: weak evidence
- argG, argininosuccinate synthase: weak evidence
- Rv1773c, transcriptional regulator: weak evidence
- pks16, polyketide synthase: weak evidence
- lprF, lipoprotein LprF: weak evidence
- fadD25, fatty-acid--CoA ligase FadD25: weak evidence
- Rv1944c, hypothetical protein: weak evidence
- Rv0505c, phosphoserine phosphatase SerB: weak evidence
- Rv1052, hypothetical protein: weak evidence
- Rv3160c, TetR family transcriptional regulator: weak evidence
- Rv2405, hypothetical protein: weak evidence
- Rv3661, hypothetical protein: weak evidence
- fbpC, diacylglycerol acyltransferase/mycolyltransferase Ag85C: weak evidence
- accA3, bifunctional protein acetyl-/propionyl-CoA carboxylase subunit alpha AccA: weak evidence
- serA, D-3-phosphoglycerate dehydrogenase: weak evidence
- Rv0476, transmembrane protein: weak evidence
- PPE39, PPE family protein PPE39: weak evidence
- vapB27, antitoxin VapB27: weak evidence
- dnaB, replicative DNA helicase: weak evidence
- Rv0579, hypothetical protein: weak evidence
- Rv1573, phage protein: weak evidence
- Rv1686c, ABC transporter permease: weak evidence
- dnaN, DNA polymerase III subunit beta: weak evidence
- efpA, MFS-type transporter EfpA: weak evidence
- Rv1579c, phage protein: weak evidence
- Rv1804c, hypothetical protein: weak evidence
- guaB3, oxidoreductase: weak evidence
- Rv0654, carotenoid cleavage oxygenase: weak evidence
- Rv3253c, cationic amino acid transport integral membrane protein: weak evidence
- Rv3300c, hypothetical protein: weak evidence
- tgs2, diacyglycerol O-acyltransferase: weak evidence
- Rv1375, hypothetical protein: weak evidence
- Rv0892, monooxygenase: weak evidence
- Rv2661c, hypothetical protein: weak evidence
- PE_PGRS52, PE-PGRS family protein PE_PGRS52: weak evidence
- qcrB, ubiquinol-cytochrome C reductase cytochrome subunit B: weak evidence
- moeA1, molybdopterin molybdenumtransferase 1: weak evidence
- Rv1572c: weak evidence
- wag31, cell wall synthesis protein Wag31: weak evidence
- Rv2272, transmembrane protein: weak evidence
- Rv2271, hypothetical protein: weak evidence
- Rv0891c, hypothetical protein: weak evidence
- Rv1929c, hypothetical protein: weak evidence
- Rv0622, membrane protein: weak evidence
- phoU2, phosphate-transport system transcriptional regulator PhoY2: weak evidence
- Rv1367c, hypothetical protein: weak evidence
- prpD, methylcitrate dehydratase PrpD: weak evidence
- cyp140, cytochrome P450 Cyp140: weak evidence
- prpR, transcriptional regulator: weak evidence
- Rv1507A, hypothetical protein: weak evidence
- PPE7, PPE family protein PPE7: weak evidence
- Rv2884, transcriptional regulator: weak evidence
- pntAa, NAD(P) transhydrogenase subunit alpha PntAa: weak evidence
- pntAb, NAD(P) transhydrogenase subunit alpha PntAb: weak evidence
- Rv2059, hypothetical protein: weak evidence
- Rv0293c, hypothetical protein: weak evidence
- Rv0150c, hypothetical protein: weak evidence
- clpB, chaperone protein ClpB: weak evidence
- Rv2117, hypothetical protein: weak evidence
- nrdF1, ribonucleoside-diphosphate reductase subunit beta NrdF1: weak evidence
- Rv3354, hypothetical protein: weak evidence
- Rv1509, hypothetical protein: weak evidence
- cyp139, cytochrome P450 Cyp139: weak evidence
- crp, cAMP receptor protein: weak evidence
- Rv3660c, hypothetical protein: weak evidence
- Rv1975, hypothetical protein: weak evidence
- Rv2172c, hypothetical protein: weak evidence
- rpfB, resuscitation-promoting factor RpfB: weak evidence
- rpfC, resuscitation-promoting factor RpfC: weak evidence
- Rv2491, hypothetical protein: weak evidence
- Rv3717, hypothetical protein: weak evidence
- Rv2997, alanine-rich dehydrogenase: weak evidence
- Rv1875, hypothetical protein: weak evidence
- espI, ESX-1 secretion-associated protein EspI: weak evidence
- Rv3142c, hypothetical protein: weak evidence
- Rv0320, hypothetical protein: weak evidence
- fadE23, acyl-CoA dehydrogenase FadE23: weak evidence
- fadE26, acyl-CoA dehydrogenase FadE26: weak evidence
- fadE25, acyl-CoA dehydrogenase FadE25: weak evidence
- ppe15, PPE family protein PPE15: weak evidence
- idsA2, geranylgeranyl pyrophosphate synthetase IdsA: weak evidence
- tuf, elongation factor Tu: weak evidence
- Rv2331, hypothetical protein: weak evidence
- Rv2336, hypothetical protein: weak evidence
- yrbE1A, membrane protein: weak evidence
- Rv0741: weak evidence
- Rv0219, transmembrane protein: weak evidence
- glcB, malate synthase: weak evidence
- Rv3353c, hypothetical protein: weak evidence
- Rv3273, transmembrane carbonic anhydrase: weak evidence
- rph, ribonuclease PH: weak evidence
- Rv3023c, transposase: weak evidence
- Rv0064, transmembrane protein: weak evidence
- Rv3716c, hypothetical protein: weak evidence
- bioF2, 8-amino-7-oxononanoate synthase: weak evidence
- Rv1503c, pseudo: weak evidence
- Rv2293c, hypothetical protein: weak evidence
- fadB2, 3-hydroxybutyryl-CoA dehydrogenase: weak evidence
- rubB, rubredoxin RubB: weak evidence
- PE3, PE family protein PE3: weak evidence
- Rv2799, membrane protein: weak evidence
- secE2, protein translocase subunit SecE: weak evidence
- lepA, GTP-binding protein LepA: weak evidence
- Rv0492c, GMC-type oxidoreductase: weak evidence
- pepD, serine protease PepD: weak evidence
- glgX, maltooligosyl trehalose synthase: weak evidence
- Rv0516c, anti-anti-sigma factor: weak evidence
- gpmA, 2,3-bisphosphoglycerate-dependent phosphoglycerate mutase: weak evidence
- Rv2664, hypothetical protein: weak evidence
- Rv2665, arginine-rich protein: weak evidence
- Rv2699c, hypothetical protein: weak evidence
- PE27, PE family protein PE27: weak evidence
- Rv2663, hypothetical protein: weak evidence
- Rv1466, hypothetical protein: weak evidence
- Rv0385, monooxygenase: weak evidence
- umaA, mycolic acid synthase UmaA: weak evidence
- PE_PGRS35, PE-PGRS family protein PE_PGRS35: weak evidence
- pks12, polyketide synthase: weak evidence
- pks15, polyketide synthase: weak evidence
- Rv3728, membrane protein: weak evidence
- Rv0786c, hypothetical protein: weak evidence
- rpmB2, 50S ribosomal protein L28: weak evidence
- Rv2972c, hypothetical protein: weak evidence
- pstA1, phosphate ABC transporter permease PstA: weak evidence
- Rv2005c, universal stress protein: weak evidence
- Rv2323c, hypothetical protein: weak evidence
- Rv0034, hypothetical protein: weak evidence
- Rv0139, oxidoreductase: weak evidence
- Rv2803, hypothetical protein: weak evidence
- sufC, ABC transporter ATP-binding protein: weak evidence
- Rv2560, proline/glycine-rich transmembrane protein: weak evidence
- mpt70, major secreted immunogenic protein Mpt70: weak evidence
- mftD, mycofactocin system heme/flavin oxidoreductase MftD: weak evidence
- Rv1219c, transcriptional regulator: weak evidence
- Rv3249c, TetR family transcriptional regulator: weak evidence
- Rv1439c, hypothetical protein: weak evidence
- Rv0247c, succinate dehydrogenase iron-sulfur subunit: weak evidence
- Rv2891, hypothetical protein: weak evidence
- chp2, hypothetical protein: weak evidence
- mmpL11, transmembrane transport protein MmpL11: weak evidence
- secA1, protein translocase subunit SecA: weak evidence
- nuoN, NADH-quinone oxidoreductase subunit N: weak evidence
- Rv0500B: weak evidence
- Rv2730, hypothetical protein: weak evidence
- Rv2638, hypothetical protein: weak evidence
- lppN, lipoprotein LppN: weak evidence
- lppP, lipoprotein LppP: weak evidence
- vapB50, excisionase: weak evidence
- cyp128, cytochrome P450 Cyp128: weak evidence
- Rv2516c, hypothetical protein: weak evidence
- Rv0520: weak evidence
- icl, isocitrate lyase: weak evidence
- lipL, esterase LipL: weak evidence
- Rv1841c, hypothetical protein: weak evidence
- Rv3489, hypothetical protein: weak evidence
- Rv1034c: weak evidence
- Rv1352, hypothetical protein: weak evidence
- Rv1861, transmembrane protein: weak evidence
- htpX, protease HtpX: weak evidence
- obg, GTPase Obg: weak evidence
- PPE43, PPE family protein PPE43: weak evidence
- acn, iron-regulated aconitate hydratase: weak evidence
- vapB36, antitoxin VapB36: weak evidence
- Rv1504c: weak evidence
- Rv1455, hypothetical protein: weak evidence
- vapB34, antitoxin VapB34: weak evidence
- Rv0452, transcriptional regulator: weak evidence
- Rv0178, Mce associated membrane protein: weak evidence
- eccD1, ESX-1 secretion system protein EccD1: weak evidence
- Rv1951c, hypothetical protein: weak evidence
- mutT3, 8-oxo-dGTP diphosphatase: weak evidence
- fadE5, acyl-CoA dehydrogenase FadE5: weak evidence
- proX, glycine betaine/carnitine/choline/L-proline ABC transporter substrate-binding lipoprotein ProX: weak evidence
- Rv1116, hypothetical protein: weak evidence
- Rv3811, hypothetical protein: weak evidence
- esxB, ESAT-6-like protein EsxB: weak evidence
- esxL, ESAT-6 like protein EsxL: weak evidence
- esxN, ESAT-6 like protein EsxN: weak evidence
- esxR, ESAT-6 like protein EsxR: weak evidence
- pckG, phosphoenolpyruvate carboxykinase: weak evidence
- mmpS4, membrane protein MmpS4: weak evidence
- Rv1978, hypothetical protein: weak evidence
- Rv1977, hypothetical protein: weak evidence
- rplL, 50S ribosomal protein L7/L12: weak evidence
- mptA, alpha(1->6)-mannopyranosyltransferase A: weak evidence
- Rv1786, ferredoxin: weak evidence
- Rv3216, pseudo: weak evidence
- Rv1774, oxidoreductase: weak evidence
- Rv2707, transmembrane alanine/leucine-rich protein: weak evidence
- Rv1670, hypothetical protein: weak evidence
- Rv2256c, hypothetical protein: weak evidence
- Rv0787, hypothetical protein: weak evidence
- aglA, alpha-glucosidase AglA: weak evidence
- Rv0826, hypothetical protein: weak evidence
- hns, histone-like protein Hns: weak evidence
- PE18, PE family protein PE18: weak evidence
- PE17, PE family protein PE17: weak evidence
